Organism: Prochlorococcus marinus (strain NATL2A)

Sub-pathway: dimethylallyl diphosphate from (2E)-4-hydroxy-3-methylbutenyl diphosphate
Step 1 of 1: 4-hydroxy-3-methylbut-2-enyl diphosphate reductase, gene ispH (PMN2A_1630), UniProt Q46HB0, EC 1.17.7.4
  isopentenyl diphosphate + 2 oxidized [2Fe-2S]-[ferredoxin] + H2O = (2E)-4-hydroxy-3-methylbut-2-enyl diphosphate + 2 reduced [2Fe-2S]-[ferredoxin] + 2 H(+) [RHEA:24488]
  dimethylallyl diphosphate + 2 oxidized [2Fe-2S]-[ferredoxin] + H2O = (2E)-4-hydroxy-3-methylbut-2-enyl diphosphate + 2 reduced [2Fe-2S]-[ferredoxin] + 2 H(+) [RHEA:24825]
  Cofactors: [4Fe-4S] cluster
  Function: Catalyzes the conversion of 1-hydroxy-2-methyl-2-(E)-butenyl 4-diphosphate (HMBPP) into a mixture of isopentenyl diphosphate (IPP) and dimethylallyl diphosphate (DMAPP). Acts in the terminal step of the DOXP/MEP pathway for isoprenoid precursor biosynthesis.
  Evidence for the pathway: by sequence model

Pathway: dimethylallyl diphosphate biosynthesis (isoprenoid biosynthesis) in Prochlorococcus marinus (strain NATL2A).
